UDP-GlcNAc:betaGal beta-1,3-N-acetylglucosaminyltransferase 7 (gene B3GNT7, UniProt Q8NFL0, HMDBP06256, locus 2q37.1); also called BGnT-7, Beta-1,3-Gn-T7, Beta-1,3-N-acetylglucosaminyltransferase 7, Beta3Gn-T7

Organism: Homo sapiens
Type: enzyme
EC: 2.4.1.-
Location: Golgi apparatus membrane; Single-pass type II membrane protein (Potential)
General function: Involved in galactosyltransferase activity
Specific function: May be involved in keratane sulfate biosynthesis. Transfers N-acetylgalactosamine on to keratan sulfate-related glycans. May play a role in preventing cells from migrating out of the original tissues and invading surrounding tissues
Domains: Galactosyl_T (PF01762)

Associated metabolites
Keratan; N-Acetylgalactosamine

Gene Ontology
Component: membrane; cell part
Function: transferase activity; catalytic activity; transferase activity, transferring glycosyl groups; galactosyltransferase activity; transferase activity, transferring hexosyl groups
Process: protein amino acid glycosylation; macromolecule metabolic process; metabolic process; protein modification process; macromolecule modification

References
PMID 14702039, PMID 15815621, PMID 12061784, PMID 14706853